# RAI2
Organism: Homo sapiens
Identifier: Q9Y5P3
Protein name: Retinoic acid-induced protein 2

Regulation collected from pathway and interaction resources:
E2F4 (Transcription factor E2F4) regulates transcription of RAI2 [HTRIdb; PMID 17531812]
Binding partners, no direction known: CTBP2 [HPRD, IntAct, SPIKE; PMID 16189514, 25416956, 16713569]; FHL2 [HuRI, IntAct; PMID 25416956, 31515488, 32296183]; SGTB [HPRD, IntAct, SPIKE; PMID 16189514, 25416956, 29892012, 16713569]; UBQLN4 [HPRD, SPIKE; PMID 16713569]

Intercellular roles and location: intracellular